Lipoproteins (cpd27416) in ModelSEED biochemistry

Synonyms: a lipoprotein

MetaCyc Lipoproteins

Formed in:
- H2O + Prolipoproteins <=> Lipoproteins + cleaved-lipoprotein-signal-peptide (rxn18136, EC 3.4.23.36)
- H2O [inside] + ATP [inside] + Lipoproteins [inside] => ADP [inside] + Phosphate [inside] + H+ [inside] + Lipoproteins [outside] (rxn59307)